Kinetic measurements of one enzymatic reaction
Pseudomonas aeruginosa: dihydropyrimidinase (EC 3.5.2.2), dht (Q9I676). Source: Inhibition of a Putative Dihydropyrimidinase from Pseudomonas aeruginosa PAO1 by Flavonoids and Substrates of Cyclic Amidohydrolases (PMID 25993634).
  forward direction; cofactor Co2+

Reaction: Myricetin + Dihydropyrimidinase <-> Enzyme-inhibitor complex (SABIO-RK)